Valproic Acid
Gallus gallus, Comparative Toxicogenomics Database, MeSH D014635

Valproic Acid results in decreased expression of mRNA:
- PAX1 (PMID 8948545)

Valproic Acid affects the expression of mRNA:
- TCF15 (PMID 9281340)
